Ortholog: NADPH-dependent reductase
KEGG ortholog K20570
Symbol: btrF
EC: 1.1.1.-

Reactions catalysed:
* Butirosin B <=> Butirosin A (R08911)
* 3''-Oxoribostamycin + NADPH + H+ <=> Xylostasin + NADP+ (R11266)

Pathways:
* Neomycin, kanamycin and gentamicin biosynthesis (map00524)
* Biosynthesis of secondary metabolites (map01110)

Cross-references:
* COG: COG1028

References:
* Kudo F et al. Extended sequence and functional analysis of the butirosin biosynthetic gene cluster in Bacillus circulans SANK 72073. J Antibiot (Tokyo) 58:373-9 (2005) doi:10.1038/ja.2005.47
* Takeishi R et al. Epimerization at C-3'' in butirosin biosynthesis by an NAD(+) -dependent dehydrogenase BtrE and an NADPH-dependent reductase BtrF. Chembiochem 16:487-95 (2015) doi:10.1002/cbic.201402612
